Trehalose biosynthesis in Thermoplasma acidophilum (strain ATCC 25905 / DSM 1728 / JCM 9062 / NBRC 15155 / AMRC-C165)

Class: Glycan biosynthesis

Member: Trehalose-6-phosphate phosphatase-related protein, gene Ta1209, UniProt Q9HIW7, EC 3.1.3.12
  alpha,alpha-trehalose 6-phosphate + H2O = alpha,alpha-trehalose + phosphate [RHEA:23420] PMID:16815921
  Cofactors: Mg(2+)
